Complex: CAMK4-HSPA1L-HSPA8-IQCG complex
Species: Homo sapiens
Database: CORUM
Functions: calcium-mediated signaling; hemopoiesis
Cell line: HEK293 cells
Purification: anti tag coimmunoprecipitation
Reference: PMID 24787902

Subunits (4):
- CAMK4 (calcium/calmodulin dependent protein kinase IV): Calcium/calmodulin-dependent protein kinase type IV
- DRC9 (dynein regulatory complex subunit 9): Dynein regulatory complex protein 9
- HSPA1L (heat shock protein family A (Hsp70) member 1 like): Heat shock 70 kDa protein 1-like
- HSPA8 (heat shock protein family A (Hsp70) member 8): Heat shock cognate 71 kDa protein
